References for The Outer Bacterial Membrane Secretin (Secretin) Family (TC 1.B.22)
============================================================

Assalkhou, R., S. Balasingham, R.F. Collins, S.A. Frye, T. Davidsen, A.V. Benam, M. Bjørås, J.P. Derrick, and T. Tønjum. (2007). The outer membrane secretin PilQ from Neisseria meningitidis binds DNA. Microbiology 153: 1593-1603.
Bitter, W., M. Koster, M. Latijnhouwers, H. de Cock, and J. Tommassen. (1998). Formation of oligomeric rings by XcpQ and PilQ, which are involved in protein transport across the outer membrane of Pseudomonas aeruginosa. Mol. Microbiol. 27: 209-219.
Brok, R., P. Van Gelder, M. Winterhalter, U. Ziese, A.J. Koster, H. de Cock, M. Koster, J. Tommassen, and W. Bitter. (1999). The C-terminal domain of the Pseudomonas secretin XcpQ forms oligomeric rings with pore activity. J. Mol. Biol. 294: 1169-1179.
Chami, M., Guilvout, I., Gregorini, M., Remigy, H.W., Muller, S.A., Valerio, M., Engel, A., Pugsley, A.P., and Bayan, N. (2005). Structural insights into the secretin PulD and its trypsin-resistant core. J. Biol. Chem. 280: 37732-37741.
Clock, S.A., P.J. Planet, B.A. Perez, and D.H. Figurski. (2008). Outer membrane components of the Tad (tight adherence) secreton of Aggregatibacter actinomycetemcomitans. J. Bacteriol. 190: 980-990.
Collins, R.F., L. Davidsen, J.P. Derrick, R.C. Ford, and T. Tønjum. (2001). Analysis of the PilQ secretin from Neisseria meningitidis by transmission electron microscopy reveals a dodecameric quaternary structure. J. Bacteriol. 183: 3825-3832.
Collins, R.F., R.C. Ford, A. Kitmitto, R.O. Olsen, T. Tønjum, and J.P. Derrick. (2003). Three-dimensional structure of the Neisseria meningitidis secretin PilQ determined from negative-stain transmission electron microscopy. J. Bacteriol. 185: 2611-2617.
Cornelis, G.R., A. Boland, A.P. Boyd, C. Geuijen, M. Iriarte, C. Neyt, M.-P. Sory, and I. Stainier. (1998). The virulence plasmid of Yersinia, an antihost genome. Microbiol. Mol. Biol. Rev. 62: 1315-1352.
Davis, B.M., E.H. Lawson, M. Sandkvist, A. Ali, S. Sozhamannan, and M. Waldor. (2000). Convergence of the secretory pathways for cholera toxin and the filamentous phage, CTXφ. Science 288: 333-335.
Disconzi, E., I. Guilvout, M. Chami, M. Masi, G.H. Huysmans, A.P. Pugsley, and N. Bayan. (2014). Bacterial secretins form constitutively open pores akin to general porins. J. Bacteriol. 196: 121-128.
Hu, N.-T., M.-N. Hung, D.C. Chen, and R.-T. Tsai. (1998). Insertion mutagenesis of XpsD, an outer-membrane protein involved in extracellular protein secretion in Xanthomonas campestris pv. campestris. Microbiology 144: 1479-1486.
Korotkov, K.V., J.R. Delarosa, and W.G. Hol. (2013). A dodecameric ring-like structure of the N0 domain of the type II secretin from enterotoxigenic Escherichia coli. J Struct Biol 183: 354-362.
Korotkov, K.V., T. Gonen, and W.G. Hol. (2011). Secretins: dynamic channels for protein transport across membranes. Trends. Biochem. Sci. 36: 433-443.
Lieberman, J.A., C.D. Petro, S. Thomas, A. Yang, and M.S. Donnenberg. (2015). Type IV Pilus Secretins Have Extracellular C Termini. MBio 6:.
Linderoth, N.A., M.N. Simon, and M. Russel. (1997). The filamentous phage pIV multimer visualized by scanning transmission electron microscopy. Science. 278: 1635-1638.
Marciano, D.K., M. Russel, and S.M. Simon. (1999). An aqueous channel for filamentous phage export. Science 284: 1516-1519.
Martínez, A., P. Ostrovsky, and D.N. Nunn. (1998). Identification of an additional member of the secretin superfamily of proteins in Pseudomonas aeruginosa that is able to function in type II protein secretion. Mol. Microbiol. 28: 1235-1246.
McLaughlin, L.S., R.J. Haft, and K.T. Forest. (2012). Structural insights into the Type II secretion nanomachine. Curr. Opin. Struct. Biol. 22: 208-216.
Nguyen, L., I.T. Paulsen, J. Tchieu, C.J. Hueck, and M.H. Saier, Jr. (2000). Phylogenetic analyses of the constituents of Type III protein secretion systems. J. Mol. Microbiol. Biotechnol. 2: 125-144.
Schmidt, S.A., D. Bieber, S.W. Ramer, J. Hwang, C.-Y. Wu, and G. Schoolnik. (2001). Structure-function analysis of BfpB, a secretin-like protein encoded by the bundle-forming-pilus operon of enteropathogenic Escherichia coli. J. Bacteriol. 183: 4848-4859.
Sun, D., X. Zhang, L. Wang, M. Prudhomme, Z. Xie, B. Martin, and J.P. Claverys. (2009). Transforming DNA uptake gene orthologs do not mediate spontaneous plasmid transformation in Escherichia coli. J. Bacteriol. 191: 713-719.
Tarry, M., M. Jääskeläinen, A. Paino, H. Tuominen, R. Ihalin, and M. Högbom. (2011). The extra-membranous domains of the competence protein HofQ show DNA binding, flexibility and a shared fold with type I KH domains. J. Mol. Biol. 409: 642-653.
Thanassi, D.G. (2002). Ushers and secretins: channels for the section of folded proteins across the bacterial outer membrane. J. Mol. Micobiol. Biotechnol. 4: 11-20.
Trindade, M.B., V. Job, C. Contreras-Martel, V. Pelicic, and A. Dessen. (2008). Structure of a widely conserved type IV pilus biogenesis factor that affects the stability of secretin multimers. J. Mol. Biol. 378: 1031-1039.
Tønjum, T., D.A. Caugant, S.A. Dunham, and M. Koomey. (1998). Structure and function of repetitive sequence elements associated with a highly polymorphic domain of the Neisseria meningitidis PilQ protein. Mol. Microbiol. 29: 111-124.
Wall, D., P.E. Kolenbrander, and D. Kaiser. (1999). The Myxococcus xanthus pilQ (sglA) gene encodes a secretin homolog required for type IV pilus biogenesis, social motility, and development. J. Bacteriol. 181: 24-33.
Yan, Z., M. Yin, D. Xu, Y. Zhu, and X. Li. (2017). Structural insights into the secretin translocation channel in the type II secretion system. Nat Struct Mol Biol 24: 177-183.